ELAVL1: innate immunity interactions (part 2 of 2)
Curated in InnateDB. Organism: Homo sapiens.

KIF1B interacts with ELAVL1 (physical association; KIF1B rna). anti bait coimmunoprecipitation, epithelial cell, cervical cancer cell line, PMID 19322201
KIF20B interacts with ELAVL1 (physical association; KIF20B rna). anti bait coimmunoprecipitation, epithelial cell, cervical cancer cell line, PMID 19322201
KLF5 interacts with ELAVL1 (physical association; KLF5 rna). anti bait coimmunoprecipitation, epithelial cell, cervical cancer cell line, PMID 19322201
KLHL3 interacts with ELAVL1 (physical association; KLHL3 rna). anti bait coimmunoprecipitation, epithelial cell, cervical cancer cell line, PMID 19322201
LAMC1 interacts with ELAVL1 (physical association; LAMC1 rna). anti bait coimmunoprecipitation, epithelial cell, cervical cancer cell line, PMID 19322201
LAMTOR3 interacts with ELAVL1 (physical association; LAMTOR3 rna). anti bait coimmunoprecipitation, epithelial cell, cervical cancer cell line, PMID 19322201
LATS2 interacts with ELAVL1 (physical association; LATS2 rna). anti bait coimmunoprecipitation, epithelial cell, cervical cancer cell line, PMID 19322201
LIMK1 interacts with ELAVL1 (physical association; LIMK1 rna). anti bait coimmunoprecipitation, epithelial cell, cervical cancer cell line, PMID 19322201
LIPA interacts with ELAVL1 (physical association; LIPA rna). anti bait coimmunoprecipitation, epithelial cell, cervical cancer cell line, PMID 19322201
LLGL1 interacts with ELAVL1 (physical association; LLGL1 rna). anti bait coimmunoprecipitation, epithelial cell, cervical cancer cell line, PMID 19322201
LPHN1 interacts with ELAVL1 (physical association; LPHN1 rna). anti bait coimmunoprecipitation, epithelial cell, cervical cancer cell line, PMID 19322201
LRRC47 interacts with ELAVL1 (physical association; LRRC47 rna). anti bait coimmunoprecipitation, epithelial cell, cervical cancer cell line, PMID 19322201
LRRC8A interacts with ELAVL1 (physical association; LRRC8A rna). anti bait coimmunoprecipitation, epithelial cell, cervical cell line, PMID 19322201
LTA4H interacts with ELAVL1 (physical association; LTA4H rna). anti bait coimmunoprecipitation, epithelial cell, cervical cancer cell line, PMID 19322201
LYN interacts with ELAVL1 (physical association). anti bait coimmunoprecipitation, epithelial cell, cervical cancer cell line, PMID 19322201
MANBAL interacts with ELAVL1 (physical association; MANBAL rna). anti bait coimmunoprecipitation, epithelial cell, cervical cancer cell line, PMID 19322201
MAP4K5 interacts with ELAVL1 (physical association; MAP4K5 rna). anti bait coimmunoprecipitation, epithelial cell, cervical cancer cell line, PMID 19322201
MAPKAPK2 interacts with ELAVL1 (physical association; MAPKAPK2 rna). anti bait coimmunoprecipitation, epithelial cell, cervical cancer cell line, PMID 19322201
MARCH2 interacts with ELAVL1 (physical association; MARCH2 rna). anti bait coimmunoprecipitation, epithelial cell, cervical cancer cell line, PMID 19322201
MARCKS interacts with ELAVL1 (physical association; MARCKS rna). anti bait coimmunoprecipitation, epithelial cell, cervical cancer cell line, PMID 19322201
MARCKSL1 interacts with ELAVL1 (physical association; MARCKSL1 rna). anti bait coimmunoprecipitation, epithelial cell, cervical cancer cell line, PMID 19322201
MARVELD2 interacts with ELAVL1 (physical association; MARVELD2 rna). anti bait coimmunoprecipitation, epithelial cell, cervical cancer cell line, PMID 19322201
MAT2B interacts with ELAVL1 (physical association; MAT2B rna). anti bait coimmunoprecipitation, epithelial cell, cervical cancer cell line, PMID 19322201
MDC1 interacts with ELAVL1 (physical association; MDC1 rna). anti bait coimmunoprecipitation, epithelial cell, cervical cancer cell line, PMID 19322201
MED1 interacts with ELAVL1 (physical association; MED1 rna). anti bait coimmunoprecipitation, epithelial cell, cervical cancer cell line, PMID 19322201
MED20 interacts with ELAVL1 (physical association; MED20 rna). anti bait coimmunoprecipitation, epithelial cell, cervical cancer cell line, PMID 19322201
MED28 interacts with ELAVL1 (physical association; MED28 rna). anti bait coimmunoprecipitation, epithelial cell, cervical cancer cell line, PMID 19322201
MESDC1 interacts with ELAVL1 (physical association; MESDC1 rna). anti bait coimmunoprecipitation, epithelial cell, cervical cell line, PMID 19322201
METTL7A interacts with ELAVL1 (physical association; METTL7A rna). anti bait coimmunoprecipitation, epithelial cell, cervical cancer cell line, PMID 19322201
MLLT6 interacts with ELAVL1 (physical association; MLLT6 rna). anti bait coimmunoprecipitation, epithelial cell, cervical cancer cell line, PMID 19322201
MPZL1 interacts with ELAVL1 (physical association; MPZL1 rna). anti bait coimmunoprecipitation, epithelial cell, cervical cancer cell line, PMID 19322201
MRPS27 interacts with ELAVL1 (physical association; MRPS27 rna). anti bait coimmunoprecipitation, epithelial cell, cervical cell line, PMID 19322201
MSN interacts with ELAVL1 (physical association; MSN rna). anti bait coimmunoprecipitation, epithelial cell, cervical cancer cell line, PMID 19322201
MSRB2 interacts with ELAVL1 (physical association; MSRB2 rna). anti bait coimmunoprecipitation, epithelial cell, cervical cancer cell line, PMID 19322201
MT1X interacts with ELAVL1 (physical association; MT1X rna). anti bait coimmunoprecipitation, epithelial cell, cervical cancer cell line, PMID 19322201
MTA1 interacts with ELAVL1 (physical association; MTA1 rna). coimmunoprecipitation, epithelial cell, cervical cancer cell line, PMID 15257295
MTA2 interacts with ELAVL1 (physical association; MTA2 rna). anti bait coimmunoprecipitation, epithelial cell, cervical cancer cell line, PMID 19322201
MTA3 interacts with ELAVL1 (physical association; MTA3 rna). anti bait coimmunoprecipitation, epithelial cell, cervical cancer cell line, PMID 19322201
MTFMT interacts with ELAVL1 (physical association; MTFMT rna). anti bait coimmunoprecipitation, epithelial cell, cervical cancer cell line, PMID 19322201
MTRR interacts with ELAVL1 (physical association; MTRR rna). anti bait coimmunoprecipitation, epithelial cell, cervical cancer cell line, PMID 19322201
MYBPH interacts with ELAVL1 (physical association; MYBPH rna). anti bait coimmunoprecipitation, epithelial cell, cervical cancer cell line, PMID 19322201
MYNN interacts with ELAVL1 (physical association; MYNN rna). anti bait coimmunoprecipitation, epithelial cell, cervical cancer cell line, PMID 19322201
NAB1 interacts with ELAVL1 (physical association; NAB1 rna). anti bait coimmunoprecipitation, epithelial cell, cervical cancer cell line, PMID 19322201
NCOA3 interacts with ELAVL1 (physical association; NCOA3 rna). anti bait coimmunoprecipitation, epithelial cell, cervical cancer cell line, PMID 19322201
NDUFC2 interacts with ELAVL1 (physical association; NDUFC2 rna). anti bait coimmunoprecipitation, epithelial cell, cervical cancer cell line, PMID 19322201
NEDD4L interacts with ELAVL1 (physical association; NEDD4L rna). anti bait coimmunoprecipitation, epithelial cell, cervical cancer cell line, PMID 19322201
NFIB interacts with ELAVL1 (physical association; NFIB rna). anti bait coimmunoprecipitation, epithelial cell, cervical cancer cell line, PMID 19322201
NPLOC4 interacts with ELAVL1 (physical association; NPLOC4 rna). anti bait coimmunoprecipitation, epithelial cell, cervical cancer cell line, PMID 19322201
NUAK1 interacts with ELAVL1 (physical association; NUAK1 rna). anti bait coimmunoprecipitation, epithelial cell, cervical cancer cell line, PMID 19322201
NUAK2 interacts with ELAVL1 (physical association; NUAK2 rna). anti bait coimmunoprecipitation, epithelial cell, cervical cancer cell line, PMID 19322201
NUSAP1 interacts with ELAVL1 (physical association; NUSAP1 rna). anti bait coimmunoprecipitation, epithelial cell, cervical cancer cell line, PMID 19322201
NXT2 interacts with ELAVL1 (physical association; NXT2 rna). anti bait coimmunoprecipitation, epithelial cell, cervical cancer cell line, PMID 19322201
OCRL interacts with ELAVL1 (physical association; OCRL rna). anti bait coimmunoprecipitation, epithelial cell, cervical cancer cell line, PMID 19322201
ODF2 interacts with ELAVL1 (physical association; ODF2 rna). anti bait coimmunoprecipitation, epithelial cell, cervical cancer cell line, PMID 19322201
OLR1 interacts with ELAVL1 (physical association; OLR1 rna). anti bait coimmunoprecipitation, epithelial cell, cervical cancer cell line, PMID 19322201
ORMDL3 interacts with ELAVL1 (physical association; ORMDL3 rna). anti bait coimmunoprecipitation, epithelial cell, cervical cancer cell line, PMID 19322201
OSBPL2 interacts with ELAVL1 (physical association; OSBPL2 rna). anti bait coimmunoprecipitation, epithelial cell, cervical cancer cell line, PMID 19322201
OSBPL3 interacts with ELAVL1 (physical association; OSBPL3 rna). anti bait coimmunoprecipitation, epithelial cell, cervical cell line, PMID 19322201
OXSR1 interacts with ELAVL1 (physical association; OXSR1 rna). anti bait coimmunoprecipitation, epithelial cell, cervical cancer cell line, PMID 19322201
PABPC4 interacts with ELAVL1 (physical association; PABPC4 rna). anti bait coimmunoprecipitation, epithelial cell, cervical cell line, PMID 19322201
PAPD5 interacts with ELAVL1 (physical association; PAPD5 rna). anti bait coimmunoprecipitation, epithelial cell, cervical cancer cell line, PMID 19322201
PAXIP1 interacts with ELAVL1 (physical association; PAXIP1 rna). anti bait coimmunoprecipitation, epithelial cell, cervical cancer cell line, PMID 19322201
PCGF2 interacts with ELAVL1 (physical association; PCGF2 rna). anti bait coimmunoprecipitation, epithelial cell, cervical cancer cell line, PMID 19322201
PCGF6 interacts with ELAVL1 (physical association; PCGF6 rna). anti bait coimmunoprecipitation, epithelial cell, cervical cancer cell line, PMID 19322201
PDCD4 interacts with ELAVL1 (physical association; PDCD4 rna). anti bait coimmunoprecipitation, epithelial cell, cervical cancer cell line, PMID 19322201
PDCL interacts with ELAVL1 (physical association; PDCL rna). anti bait coimmunoprecipitation, epithelial cell, cervical cancer cell line, PMID 19322201
PDE4DIP interacts with ELAVL1 (physical association; PDE4DIP rna). anti bait coimmunoprecipitation, epithelial cell, cervical cancer cell line, PMID 19322201
PEX19 interacts with ELAVL1 (physical association; PEX19 rna). anti bait coimmunoprecipitation, epithelial cell, cervical cancer cell line, PMID 19322201
PFDN2 interacts with ELAVL1 (physical association; PFDN2 rna). anti bait coimmunoprecipitation, epithelial cell, cervical cancer cell line, PMID 19322201
PFKFB3 interacts with ELAVL1 (physical association; PFKFB3 rna). anti bait coimmunoprecipitation, epithelial cell, cervical cancer cell line, PMID 19322201
PHACTR2 interacts with ELAVL1 (physical association; PHACTR2 rna). anti bait coimmunoprecipitation, epithelial cell, cervical cancer cell line, PMID 19322201
PHLDA1 interacts with ELAVL1 (physical association; PHLDA1 rna). anti bait coimmunoprecipitation, epithelial cell, cervical cancer cell line, PMID 19322201
PHTF2 interacts with ELAVL1 (physical association; PHTF2 rna). anti bait coimmunoprecipitation, epithelial cell, cervical cancer cell line, PMID 19322201
PHYH interacts with ELAVL1 (physical association; PHYH rna). anti bait coimmunoprecipitation, epithelial cell, cervical cancer cell line, PMID 19322201
PI4K2B interacts with ELAVL1 (physical association; PI4K2B rna). anti bait coimmunoprecipitation, epithelial cell, cervical cancer cell line, PMID 19322201
PIAS4 interacts with ELAVL1 (physical association; PIAS4 rna). anti bait coimmunoprecipitation, epithelial cell, cervical cell line, PMID 19322201
PIGN interacts with ELAVL1 (physical association; PIGN rna). anti bait coimmunoprecipitation, epithelial cell, cervical cancer cell line, PMID 19322201
PITPNB interacts with ELAVL1 (physical association; PITPNB rna). anti bait coimmunoprecipitation, epithelial cell, cervical cancer cell line, PMID 19322201
PKN2 interacts with ELAVL1 (physical association; PKN2 rna). anti bait coimmunoprecipitation, epithelial cell, cervical cancer cell line, PMID 19322201
PLAC8 interacts with ELAVL1 (physical association; PLAC8 rna). anti bait coimmunoprecipitation, epithelial cell, cervical cell line, PMID 19322201
PLDN interacts with ELAVL1 (physical association; PLDN rna). anti bait coimmunoprecipitation, epithelial cell, cervical cell line, PMID 19322201
PLEKHA1 interacts with ELAVL1 (physical association; PLEKHA1 rna). anti bait coimmunoprecipitation, epithelial cell, cervical cancer cell line, PMID 19322201
PLEKHA5 interacts with ELAVL1 (physical association; PLEKHA5 rna). anti bait coimmunoprecipitation, epithelial cell, cervical cell line, PMID 19322201
PPM1F interacts with ELAVL1 (physical association; PPM1F rna). anti bait coimmunoprecipitation, epithelial cell, cervical cancer cell line, PMID 19322201
PPP1R2 interacts with ELAVL1 (physical association; PPP1R2 rna). anti bait coimmunoprecipitation, epithelial cell, cervical cell line, PMID 19322201
PPP2R5E interacts with ELAVL1 (physical association; PPP2R5E rna). anti bait coimmunoprecipitation, epithelial cell, cervical cancer cell line, PMID 19322201
PPP3CB interacts with ELAVL1 (physical association; PPP3CB rna). anti bait coimmunoprecipitation, epithelial cell, cervical cancer cell line, PMID 19322201
PPP4C interacts with ELAVL1 (physical association; PPP4C rna). anti bait coimmunoprecipitation, epithelial cell, cervical cancer cell line, PMID 19322201
PPTC7 interacts with ELAVL1 (physical association; PPTC7 rna). anti bait coimmunoprecipitation, epithelial cell, cervical cancer cell line, PMID 19322201
PRKAA1 interacts with ELAVL1 (physical association; PRKAA1 rna). anti bait coimmunoprecipitation, epithelial cell, cervical cancer cell line, PMID 19322201
PRKAR2A interacts with ELAVL1 (physical association; PRKAR2A rna). anti bait coimmunoprecipitation, epithelial cell, cervical cell line, PMID 19322201
PRKCA interacts with ELAVL1 (physical association). coimmunoprecipitation, mesangial cell, renal glomerulus, PMID 17392515; affinity chromatography technology, PMID 17392515; affinity chromatography technology, PMID 23115237
PRKCI interacts with ELAVL1 (physical association; PRKCI rna). anti bait coimmunoprecipitation, epithelial cell, cervical cancer cell line, PMID 19322201
PRPS2 interacts with ELAVL1 (physical association; PRPS2 rna). anti bait coimmunoprecipitation, epithelial cell, cervical cancer cell line, PMID 19322201
PTP4A3 interacts with ELAVL1 (physical association; PTP4A3 rna). anti bait coimmunoprecipitation, epithelial cell, cervical cancer cell line, PMID 19322201
PTPN11 interacts with ELAVL1 (physical association; PTPN11 rna). anti bait coimmunoprecipitation, epithelial cell, cervical cancer cell line, PMID 19322201
PUM2 interacts with ELAVL1 (physical association; PUM2 rna). anti bait coimmunoprecipitation, epithelial cell, cervical cancer cell line, PMID 19322201
RAB21 interacts with ELAVL1 (physical association; RAB21 rna). anti bait coimmunoprecipitation, epithelial cell, cervical cancer cell line, PMID 19322201
RABL2A interacts with ELAVL1 (physical association; RABL2A rna). anti bait coimmunoprecipitation, epithelial cell, cervical cancer cell line, PMID 19322201
RAP2A interacts with ELAVL1 (physical association; RAP2A rna). anti bait coimmunoprecipitation, epithelial cell, cervical cancer cell line, PMID 19322201
RAP2C interacts with ELAVL1 (physical association; RAP2C rna). anti bait coimmunoprecipitation, epithelial cell, cervical cancer cell line, PMID 19322201
RASL10B interacts with ELAVL1 (physical association; RASL10B rna). anti bait coimmunoprecipitation, epithelial cell, cervical cancer cell line, PMID 19322201
RASL11A interacts with ELAVL1 (physical association; RASL11A rna). anti bait coimmunoprecipitation, epithelial cell, cervical cell line, PMID 19322201
RBBP4 interacts with ELAVL1 (physical association; RBBP4 rna). anti bait coimmunoprecipitation, epithelial cell, cervical cancer cell line, PMID 19322201
RBBP5 interacts with ELAVL1 (physical association; RBBP5 rna). anti bait coimmunoprecipitation, epithelial cell, cervical cell line, PMID 19322201
RBFOX2 interacts with ELAVL1 (physical association; RBFOX2 rna). anti bait coimmunoprecipitation, epithelial cell, cervical cancer cell line, PMID 19322201
RBM14 interacts with ELAVL1 (physical association; RBM14 rna). anti bait coimmunoprecipitation, epithelial cell, cervical cancer cell line, PMID 19322201
RBM15 interacts with ELAVL1 (physical association; RBM15 rna). anti bait coimmunoprecipitation, epithelial cell, cervical cancer cell line, PMID 19322201
RBM17 interacts with ELAVL1 (physical association). anti bait coimmunoprecipitation, epithelial cell, cervical cancer cell line, PMID 19322201
RBM25 interacts with ELAVL1 (physical association; RBM25 rna). anti bait coimmunoprecipitation, epithelial cell, cervical cancer cell line, PMID 19322201
RBPJ interacts with ELAVL1 (physical association; RBPJ rna). anti bait coimmunoprecipitation, epithelial cell, cervical cancer cell line, PMID 19322201
RCOR3 interacts with ELAVL1 (physical association; RCOR3 rna). anti bait coimmunoprecipitation, epithelial cell, cervical cancer cell line, PMID 19322201
RDH10 interacts with ELAVL1 (physical association; RDH10 rna). anti bait coimmunoprecipitation, epithelial cell, cervical cancer cell line, PMID 19322201
RERE interacts with ELAVL1 (physical association; RERE rna). anti bait coimmunoprecipitation, epithelial cell, cervical cancer cell line, PMID 19322201
RFWD2 interacts with ELAVL1 (physical association; RFWD2 rna). anti bait coimmunoprecipitation, epithelial cell, cervical cancer cell line, PMID 19322201
RHOF interacts with ELAVL1 (physical association; RHOF rna). anti bait coimmunoprecipitation, epithelial cell, cervical cancer cell line, PMID 19322201
RIN2 interacts with ELAVL1 (physical association; RIN2 rna). anti bait coimmunoprecipitation, epithelial cell, cervical cell line, PMID 19322201
RNASEH1 interacts with ELAVL1 (physical association; RNASEH1 rna). anti bait coimmunoprecipitation, epithelial cell, cervical cancer cell line, PMID 19322201
RNF122 interacts with ELAVL1 (physical association; RNF122 rna). anti bait coimmunoprecipitation, epithelial cell, cervical cancer cell line, PMID 19322201
RNF149 interacts with ELAVL1 (physical association; RNF149 rna). anti bait coimmunoprecipitation, epithelial cell, cervical cancer cell line, PMID 19322201
RNF2 interacts with ELAVL1 (physical association). anti bait coimmunoprecipitation, epithelial cell, prostate gland, PMID 24457600; affinity chromatography technology, PMID 24457600
RPN1 interacts with ELAVL1 (physical association; RPN1 rna). anti bait coimmunoprecipitation, epithelial cell, cervical cancer cell line, PMID 19322201
RPS6KB1 interacts with ELAVL1 (physical association; RPS6KB1 rna). anti bait coimmunoprecipitation, epithelial cell, cervical cancer cell line, PMID 19322201
RRM2 interacts with ELAVL1 (physical association; RRM2 rna). anti bait coimmunoprecipitation, epithelial cell, cervical cell line, PMID 19322201
RYBP interacts with ELAVL1 (physical association; RYBP rna). anti bait coimmunoprecipitation, epithelial cell, cervical cancer cell line, PMID 19322201
RYK interacts with ELAVL1 (physical association; RYK rna). anti bait coimmunoprecipitation, epithelial cell, cervical cancer cell line, PMID 19322201
SALL4 interacts with ELAVL1 (physical association; SALL4 rna). anti bait coimmunoprecipitation, epithelial cell, cervical cell line, PMID 19322201
SAMD1 interacts with ELAVL1 (physical association; SAMD1 rna). anti bait coimmunoprecipitation, epithelial cell, cervical cancer cell line, PMID 19322201
SAR1A interacts with ELAVL1 (physical association; SAR1A rna). anti bait coimmunoprecipitation, epithelial cell, cervical cancer cell line, PMID 19322201
SATB2 interacts with ELAVL1 (physical association). anti bait coimmunoprecipitation, epithelial cell, cervical cancer cell line, PMID 19322201
SAV1 interacts with ELAVL1 (physical association; SAV1 rna). anti bait coimmunoprecipitation, epithelial cell, cervical cancer cell line, PMID 19322201
SCAMP4 interacts with ELAVL1 (physical association; SCAMP4 rna). anti bait coimmunoprecipitation, epithelial cell, cervical cancer cell line, PMID 19322201
SCML1 interacts with ELAVL1 (physical association; SCML1 rna). anti bait coimmunoprecipitation, epithelial cell, cervical cancer cell line, PMID 19322201
SDC2 interacts with ELAVL1 (physical association; SDC2 rna). anti bait coimmunoprecipitation, epithelial cell, cervical cancer cell line, PMID 19322201
SDCCAG3 interacts with ELAVL1 (physical association; SDCCAG3 rna). anti bait coimmunoprecipitation, epithelial cell, cervical cancer cell line, PMID 19322201
SEH1L interacts with ELAVL1 (physical association; SEH1L rna). anti bait coimmunoprecipitation, epithelial cell, cervical cancer cell line, PMID 19322201
SENP2 interacts with ELAVL1 (physical association; SENP2 rna). anti bait coimmunoprecipitation, epithelial cell, cervical cancer cell line, PMID 19322201
SERBP1 interacts with ELAVL1 (physical association; SERBP1 rna). anti bait coimmunoprecipitation, epithelial cell, cervical cancer cell line, PMID 19322201
SERINC3 interacts with ELAVL1 (physical association; SERINC3 rna). anti bait coimmunoprecipitation, epithelial cell, cervical cancer cell line, PMID 19322201
SESN3 interacts with ELAVL1 (physical association; SESN3 rna). anti bait coimmunoprecipitation, epithelial cell, cervical cancer cell line, PMID 19322201
SFXN1 interacts with ELAVL1 (physical association; SFXN1 rna). anti bait coimmunoprecipitation, epithelial cell, cervical cancer cell line, PMID 19322201
SGOL1 interacts with ELAVL1 (physical association; SGOL1 rna). anti bait coimmunoprecipitation, epithelial cell, cervical cancer cell line, PMID 19322201
SH3KBP1 interacts with ELAVL1 (physical association; SH3KBP1 rna). anti bait coimmunoprecipitation, epithelial cell, cervical cancer cell line, PMID 19322201
SH3PXD2A interacts with ELAVL1 (physical association; SH3PXD2A rna). anti bait coimmunoprecipitation, epithelial cell, cervical cancer cell line, PMID 19322201
SHOX2 interacts with ELAVL1 (physical association; SHOX2 rna). anti bait coimmunoprecipitation, epithelial cell, cervical cancer cell line, PMID 19322201
SKP2 interacts with ELAVL1 (physical association; SKP2 rna). anti bait coimmunoprecipitation, epithelial cell, cervical cancer cell line, PMID 19322201
SLC16A6 interacts with ELAVL1 (physical association; SLC16A6 rna). anti bait coimmunoprecipitation, epithelial cell, cervical cancer cell line, PMID 19322201
SLC19A2 interacts with ELAVL1 (physical association; SLC19A2 rna). anti bait coimmunoprecipitation, epithelial cell, cervical cancer cell line, PMID 19322201
SLC25A15 interacts with ELAVL1 (physical association; SLC25A15 rna). anti bait coimmunoprecipitation, epithelial cell, cervical cancer cell line, PMID 19322201
SLC25A37 interacts with ELAVL1 (physical association; SLC25A37 rna). anti bait coimmunoprecipitation, epithelial cell, cervical cancer cell line, PMID 19322201
SLC2A3 interacts with ELAVL1 (physical association; SLC2A3 rna). anti bait coimmunoprecipitation, epithelial cell, cervical cancer cell line, PMID 19322201
SLC30A9 interacts with ELAVL1 (physical association; SLC30A9 rna). anti bait coimmunoprecipitation, epithelial cell, cervical cancer cell line, PMID 19322201
SLC35F2 interacts with ELAVL1 (physical association; SLC35F2 rna). anti bait coimmunoprecipitation, epithelial cell, cervical cancer cell line, PMID 19322201
SLC38A2 interacts with ELAVL1 (physical association; SLC38A2 rna). anti bait coimmunoprecipitation, epithelial cell, cervical cancer cell line, PMID 19322201
SLC39A10 interacts with ELAVL1 (physical association; SLC39A10 rna). anti bait coimmunoprecipitation, epithelial cell, cervical cancer cell line, PMID 19322201
SLC7A1 interacts with ELAVL1 (physical association; SLC7A1 rna). coimmunoprecipitation, epithelial cell, hepatoma cell line, PMID 16777601
SMAD2 interacts with ELAVL1 (physical association; SMAD2 rna). anti bait coimmunoprecipitation, epithelial cell, cervical cancer cell line, PMID 19322201
SMAD6 interacts with ELAVL1 (physical association; SMAD6 rna). anti bait coimmunoprecipitation, epithelial cell, cervical cancer cell line, PMID 19322201
SMARCC1 interacts with ELAVL1 (physical association; SMARCC1 rna). anti bait coimmunoprecipitation, epithelial cell, cervical cancer cell line, PMID 19322201
SMPD1 interacts with ELAVL1 (physical association; SMPD1 rna). anti bait coimmunoprecipitation, epithelial cell, cervical cancer cell line, PMID 19322201
SNRPF interacts with ELAVL1 (physical association; SNRPF rna). anti bait coimmunoprecipitation, epithelial cell, cervical cancer cell line, PMID 19322201
SNTB2 interacts with ELAVL1 (physical association; SNTB2 rna). anti bait coimmunoprecipitation, epithelial cell, cervical cancer cell line, PMID 19322201
SNX19 interacts with ELAVL1 (physical association; SNX19 rna). anti bait coimmunoprecipitation, epithelial cell, cervical cancer cell line, PMID 19322201
SNX27 interacts with ELAVL1 (physical association; SNX27 rna). anti bait coimmunoprecipitation, epithelial cell, cervical cell line, PMID 19322201
SNX6 interacts with ELAVL1 (physical association; SNX6 rna). anti bait coimmunoprecipitation, epithelial cell, cervical cancer cell line, PMID 19322201
SOCS3 interacts with ELAVL1 (physical association; SOCS3 rna). chromatin immunoprecipitation assay, epithelial cell, colorectal adenocarcinoma cell line, PMID 23686487
SOX4 interacts with ELAVL1 (physical association; SOX4 rna). anti bait coimmunoprecipitation, epithelial cell, cervical cancer cell line, PMID 19322201
SPAST interacts with ELAVL1 (physical association; SPAST rna). anti bait coimmunoprecipitation, epithelial cell, cervical cancer cell line, PMID 19322201
SPATA2 interacts with ELAVL1 (physical association; SPATA2 rna). anti bait coimmunoprecipitation, epithelial cell, cervical cancer cell line, PMID 19322201
SPOCK1 interacts with ELAVL1 (physical association; SPOCK1 rna). anti bait coimmunoprecipitation, epithelial cell, cervical cancer cell line, PMID 19322201
SPRED1 interacts with ELAVL1 (physical association; SPRED1 rna). anti bait coimmunoprecipitation, epithelial cell, cervical cancer cell line, PMID 19322201
SPRED2 interacts with ELAVL1 (physical association; SPRED2 rna). anti bait coimmunoprecipitation, epithelial cell, cervical cancer cell line, PMID 19322201
SPSB1 interacts with ELAVL1 (physical association; SPSB1 rna). anti bait coimmunoprecipitation, epithelial cell, cervical cancer cell line, PMID 19322201
SRD5A1 interacts with ELAVL1 (physical association; SRD5A1 rna). anti bait coimmunoprecipitation, epithelial cell, cervical cancer cell line, PMID 19322201
SRSF8 interacts with ELAVL1 (physical association; SRSF8 rna). anti bait coimmunoprecipitation, epithelial cell, cervical cancer cell line, PMID 19322201
SRSF9 interacts with ELAVL1 (physical association; SRSF9 rna). anti bait coimmunoprecipitation, epithelial cell, cervical cancer cell line, PMID 19322201
SSX2IP interacts with ELAVL1 (physical association). anti bait coimmunoprecipitation, epithelial cell, cervical cancer cell line, PMID 19322201
ST13 interacts with ELAVL1 (physical association; ST13 rna). anti bait coimmunoprecipitation, epithelial cell, cervical cell line, PMID 19322201
STARD3NL interacts with ELAVL1 (physical association; STARD3NL rna). anti bait coimmunoprecipitation, epithelial cell, cervical cancer cell line, PMID 19322201
STAU1 interacts with ELAVL1 (physical association; STAU1 rna). anti bait coimmunoprecipitation, epithelial cell, cervical cancer cell line, PMID 19322201
STK24 interacts with ELAVL1 (physical association; STK24 rna). anti bait coimmunoprecipitation, epithelial cell, cervical cancer cell line, PMID 19322201
STRN interacts with ELAVL1 (physical association; STRN rna). anti bait coimmunoprecipitation, epithelial cell, cervical cell line, PMID 19322201
STT3A interacts with ELAVL1 (physical association; STT3A rna). anti bait coimmunoprecipitation, epithelial cell, cervical cancer cell line, PMID 19322201
STX12 interacts with ELAVL1 (physical association; STX12 rna). anti bait coimmunoprecipitation, epithelial cell, cervical cancer cell line, PMID 19322201
SUMO2 interacts with ELAVL1 (physical association; SUMO2 rna). anti bait coimmunoprecipitation, epithelial cell, cervical cancer cell line, PMID 19322201
SUZ12 interacts with ELAVL1 (physical association). anti bait coimmunoprecipitation, epithelial cell, prostate gland, PMID 24457600; affinity chromatography technology, PMID 24457600
TAF2 interacts with ELAVL1 (physical association; TAF2 rna). anti bait coimmunoprecipitation, epithelial cell, cervical cancer cell line, PMID 19322201
TAPBP interacts with ELAVL1 (physical association; TAPBP rna). anti bait coimmunoprecipitation, epithelial cell, cervical cancer cell line, PMID 19322201
TBL1XR1 interacts with ELAVL1 (physical association; TBL1XR1 rna). anti bait coimmunoprecipitation, epithelial cell, cervical cancer cell line, PMID 19322201
TCEAL8 interacts with ELAVL1 (physical association; TCEAL8 rna). anti bait coimmunoprecipitation, epithelial cell, cervical cancer cell line, PMID 19322201
TCF12 interacts with ELAVL1 (physical association; TCF12 rna). anti bait coimmunoprecipitation, epithelial cell, cervical cancer cell line, PMID 19322201
TCF7L2 interacts with ELAVL1 (physical association; TCF7L2 rna). anti bait coimmunoprecipitation, epithelial cell, cervical cancer cell line, PMID 19322201
TES interacts with ELAVL1 (physical association; TES rna). anti bait coimmunoprecipitation, epithelial cell, cervical cancer cell line, PMID 19322201
TFAP2A interacts with ELAVL1 (physical association; TFAP2A rna). anti bait coimmunoprecipitation, epithelial cell, cervical cancer cell line, PMID 19322201
TFAP4 interacts with ELAVL1 (physical association; TFAP4 rna). anti bait coimmunoprecipitation, epithelial cell, cervical cancer cell line, PMID 19322201
TFDP1 interacts with ELAVL1 (physical association; TFDP1 rna). anti bait coimmunoprecipitation, epithelial cell, cervical cancer cell line, PMID 19322201
TFPI interacts with ELAVL1 (physical association; TFPI rna). anti bait coimmunoprecipitation, epithelial cell, cervical cancer cell line, PMID 19322201
TGFB3 interacts with ELAVL1 (physical association; TGFB3 rna). anti bait coimmunoprecipitation, epithelial cell, cervical cancer cell line, PMID 19322201
THBS1 interacts with ELAVL1 (transcriptional regulation; THBS1 rna). coimmunoprecipitation, epithelial cell, breast adenocarcinoma cell line, PMID 18641687; affinity chromatography technology, epithelial cell, breast adenocarcinoma cell line, PMID 18641687
TIMP3 interacts with ELAVL1 (physical association; TIMP3 rna). coimmunoprecipitation, epithelial cell, cervical cancer cell line, PMID 15257295
TJP1 interacts with ELAVL1 (physical association; TJP1 rna). anti bait coimmunoprecipitation, epithelial cell, cervical cancer cell line, PMID 19322201
TMED7 interacts with ELAVL1 (physical association; TMED7 rna). anti bait coimmunoprecipitation, epithelial cell, cervical cancer cell line, PMID 19322201
TMEM19 interacts with ELAVL1 (physical association; TMEM19 rna). anti bait coimmunoprecipitation, epithelial cell, cervical cancer cell line, PMID 19322201
TMEM2 interacts with ELAVL1 (physical association; TMEM2 rna). anti bait coimmunoprecipitation, epithelial cell, cervical cancer cell line, PMID 19322201
TMEM38B interacts with ELAVL1 (physical association; TMEM38B rna). anti bait coimmunoprecipitation, epithelial cell, cervical cancer cell line, PMID 19322201
TMEM68 interacts with ELAVL1 (physical association; TMEM68 rna). anti bait coimmunoprecipitation, epithelial cell, cervical cancer cell line, PMID 19322201
TMEM9B interacts with ELAVL1 (physical association; TMEM9B rna). anti bait coimmunoprecipitation, epithelial cell, cervical cancer cell line, PMID 19322201
TMTC4 interacts with ELAVL1 (physical association; TMTC4 rna). anti bait coimmunoprecipitation, epithelial cell, cervical cancer cell line, PMID 19322201
TOB1 interacts with ELAVL1 (physical association; TOB1 rna). anti bait coimmunoprecipitation, epithelial cell, cervical cancer cell line, PMID 19322201
TOR1AIP1 interacts with ELAVL1 (physical association; TOR1AIP1 rna). anti bait coimmunoprecipitation, epithelial cell, cervical cancer cell line, PMID 19322201
TP53INP1 interacts with ELAVL1 (physical association; TP53INP1 rna). anti bait coimmunoprecipitation, epithelial cell, cervical cancer cell line, PMID 19322201
TP53TG3 interacts with ELAVL1 (physical association; TP53TG3 rna). anti bait coimmunoprecipitation, epithelial cell, cervical cancer cell line, PMID 19322201
TPM3 interacts with ELAVL1 (physical association; TPM3 rna). anti bait coimmunoprecipitation, epithelial cell, cervical cancer cell line, PMID 19322201
TRERF1 interacts with ELAVL1 (physical association; TRERF1 rna). anti bait coimmunoprecipitation, epithelial cell, cervical cancer cell line, PMID 19322201
TRIM37 interacts with ELAVL1 (physical association; TRIM37 rna). anti bait coimmunoprecipitation, epithelial cell, cervical cancer cell line, PMID 19322201
TRIM38 interacts with ELAVL1 (physical association; TRIM38 rna). anti bait coimmunoprecipitation, epithelial cell, cervical cancer cell line, PMID 19322201
TROAP interacts with ELAVL1 (physical association; TROAP rna). anti bait coimmunoprecipitation, epithelial cell, cervical cancer cell line, PMID 19322201
TRPC1 interacts with ELAVL1 (physical association; TRPC1 rna). anti bait coimmunoprecipitation, epithelial cell, cervical cancer cell line, PMID 19322201
TSPAN14 interacts with ELAVL1 (physical association; TSPAN14 rna). anti bait coimmunoprecipitation, epithelial cell, cervical cancer cell line, PMID 19322201
TTC33 interacts with ELAVL1 (physical association; TTC33 rna). anti bait coimmunoprecipitation, epithelial cell, cervical cancer cell line, PMID 19322201
TTL interacts with ELAVL1 (physical association; TTL rna). anti bait coimmunoprecipitation, epithelial cell, cervical cancer cell line, PMID 19322201
TUBB3 interacts with ELAVL1 (physical association; TUBB3 rna). anti bait coimmunoprecipitation, epithelial cell, cervical cancer cell line, PMID 19322201
TUBGCP3 interacts with ELAVL1 (physical association; TUBGCP3 rna). anti bait coimmunoprecipitation, epithelial cell, cervical cancer cell line, PMID 19322201
TUFT1 interacts with ELAVL1 (physical association; TUFT1 rna). anti bait coimmunoprecipitation, epithelial cell, cervical cancer cell line, PMID 19322201
TULP2 interacts with ELAVL1 (physical association; TULP2 rna). anti bait coimmunoprecipitation, epithelial cell, cervical cancer cell line, PMID 19322201
TUSC1 interacts with ELAVL1 (physical association; TUSC1 rna). anti bait coimmunoprecipitation, epithelial cell, cervical cell line, PMID 19322201
TXLNA interacts with ELAVL1 (physical association; TXLNA rna). anti bait coimmunoprecipitation, epithelial cell, cervical cancer cell line, PMID 19322201
UBE2H interacts with ELAVL1 (physical association; UBE2H rna). anti bait coimmunoprecipitation, epithelial cell, cervical cancer cell line, PMID 19322201
UBE2J1 interacts with ELAVL1 (physical association; UBE2J1 rna). anti bait coimmunoprecipitation, epithelial cell, cervical cancer cell line, PMID 19322201
UFM1 interacts with ELAVL1 (physical association; UFM1 rna). anti bait coimmunoprecipitation, epithelial cell, cervical cancer cell line, PMID 19322201
UHMK1 interacts with ELAVL1 (physical association; UHMK1 rna). anti bait coimmunoprecipitation, epithelial cell, cervical cancer cell line, PMID 19322201
UHRF1 interacts with ELAVL1 (physical association; UHRF1 rna). anti bait coimmunoprecipitation, epithelial cell, cervical cancer cell line, PMID 19322201
USP28 interacts with ELAVL1 (physical association; USP28 rna). anti bait coimmunoprecipitation, epithelial cell, cervical cell line, PMID 19322201
USP3 interacts with ELAVL1 (physical association; USP3 rna). anti bait coimmunoprecipitation, epithelial cell, cervical cancer cell line, PMID 19322201
UST interacts with ELAVL1 (physical association; UST rna). anti bait coimmunoprecipitation, epithelial cell, cervical cancer cell line, PMID 19322201
VAV2 interacts with ELAVL1 (physical association; VAV2 rna). anti bait coimmunoprecipitation, epithelial cell, cervical cancer cell line, PMID 19322201
VEZF1 interacts with ELAVL1 (physical association; VEZF1 rna). anti bait coimmunoprecipitation, epithelial cell, cervical cell line, PMID 19322201
VPS26A interacts with ELAVL1 (physical association; VPS26A rna). anti bait coimmunoprecipitation, epithelial cell, cervical cancer cell line, PMID 19322201
VPS36 interacts with ELAVL1 (physical association; VPS36 rna). anti bait coimmunoprecipitation, epithelial cell, cervical cancer cell line, PMID 19322201
VPS72 interacts with ELAVL1 (physical association; VPS72 rna). anti bait coimmunoprecipitation, epithelial cell, cervical cell line, PMID 19322201
WAPAL interacts with ELAVL1 (physical association; WAPAL rna). anti bait coimmunoprecipitation, epithelial cell, cervical cancer cell line, PMID 19322201
WDR44 interacts with ELAVL1 (physical association; WDR44 rna). anti bait coimmunoprecipitation, epithelial cell, cervical cancer cell line, PMID 19322201
WDR45L interacts with ELAVL1 (physical association; WDR45L rna). anti bait coimmunoprecipitation, epithelial cell, cervical cancer cell line, PMID 19322201
XKR6 interacts with ELAVL1 (physical association; XKR6 rna). anti bait coimmunoprecipitation, epithelial cell, cervical cancer cell line, PMID 19322201
XPO1 interacts with ELAVL1 (physical association; XPO1 rna). anti bait coimmunoprecipitation, epithelial cell, cervical cancer cell line, PMID 19322201
YES1 interacts with ELAVL1 (physical association; YES1 rna). coimmunoprecipitation, epithelial cell, breast adenocarcinoma cell line, PMID 16289864; anti bait coimmunoprecipitation, epithelial cell, cervical cancer cell line, PMID 19322201
YTHDF1 interacts with ELAVL1 (physical association; YTHDF1 rna). anti bait coimmunoprecipitation, epithelial cell, cervical cancer cell line, PMID 19322201
YWHAG interacts with ELAVL1 (physical association; YWHAG rna). anti bait coimmunoprecipitation, epithelial cell, cervical cancer cell line, PMID 19322201
ZAK interacts with ELAVL1 (physical association; ZAK rna). anti bait coimmunoprecipitation, epithelial cell, cervical cancer cell line, PMID 19322201
ZBED3 interacts with ELAVL1 (physical association; ZBED3 rna). anti bait coimmunoprecipitation, epithelial cell, cervical cell line, PMID 19322201
ZBTB2 interacts with ELAVL1 (physical association; ZBTB2 rna). anti bait coimmunoprecipitation, epithelial cell, cervical cancer cell line, PMID 19322201
ZBTB33 interacts with ELAVL1 (physical association; ZBTB33 rna). anti bait coimmunoprecipitation, epithelial cell, cervical cancer cell line, PMID 19322201
ZBTB43 interacts with ELAVL1 (physical association; ZBTB43 rna). anti bait coimmunoprecipitation, epithelial cell, cervical cell line, PMID 19322201
ZC3HAV1 interacts with ELAVL1 (physical association; ZC3HAV1 rna). anti bait coimmunoprecipitation, epithelial cell, cervical cancer cell line, PMID 19322201
ZCCHC14 interacts with ELAVL1 (physical association; ZCCHC14 rna). anti bait coimmunoprecipitation, epithelial cell, cervical cancer cell line, PMID 19322201
ZEB2 interacts with ELAVL1 (physical association; ZEB2 rna). anti bait coimmunoprecipitation, epithelial cell, cervical cancer cell line, PMID 19322201
ZFHX3 interacts with ELAVL1 (physical association; ZFHX3 rna). anti bait coimmunoprecipitation, epithelial cell, cervical cancer cell line, PMID 19322201
ZFR interacts with ELAVL1 (physical association; ZFR rna). anti bait coimmunoprecipitation, epithelial cell, cervical cancer cell line, PMID 19322201
ZMPSTE24 interacts with ELAVL1 (physical association; ZMPSTE24 rna). anti bait coimmunoprecipitation, epithelial cell, cervical cancer cell line, PMID 19322201
ZMYM2 interacts with ELAVL1 (physical association; ZMYM2 rna). anti bait coimmunoprecipitation, epithelial cell, cervical cancer cell line, PMID 19322201
ZNF200 interacts with ELAVL1 (physical association; ZNF200 rna). anti bait coimmunoprecipitation, epithelial cell, cervical cell line, PMID 19322201
ZNF281 interacts with ELAVL1 (physical association; ZNF281 rna). anti bait coimmunoprecipitation, epithelial cell, cervical cancer cell line, PMID 19322201
ZNF395 interacts with ELAVL1 (physical association; ZNF395 rna). anti bait coimmunoprecipitation, epithelial cell, cervical cancer cell line, PMID 19322201
ZNF426 interacts with ELAVL1 (physical association; ZNF426 rna). anti bait coimmunoprecipitation, epithelial cell, cervical cancer cell line, PMID 19322201
ZNF528 interacts with ELAVL1 (physical association; ZNF528 rna). anti bait coimmunoprecipitation, epithelial cell, cervical cancer cell line, PMID 19322201
ZNF532 interacts with ELAVL1 (physical association; ZNF532 rna). anti bait coimmunoprecipitation, epithelial cell, cervical cell line, PMID 19322201
ZNF554 interacts with ELAVL1 (physical association; ZNF554 rna). anti bait coimmunoprecipitation, epithelial cell, cervical cancer cell line, PMID 19322201
ZNF668 interacts with ELAVL1 (physical association; ZNF668 rna). anti bait coimmunoprecipitation, epithelial cell, cervical cancer cell line, PMID 19322201
ZNF91 interacts with ELAVL1 (physical association; ZNF91 rna). anti bait coimmunoprecipitation, epithelial cell, cervical cancer cell line, PMID 19322201
ZYG11B interacts with ELAVL1 (physical association; ZYG11B rna). anti bait coimmunoprecipitation, epithelial cell, cervical cancer cell line, PMID 19322201